EC 2.7.4.1: polyphosphate kinase (BRENDA) (part 2 of 6)
Reaction: ATP + (Phosphate)n = ADP + (phosphate)n+1

Lee, S.J.; Song, O.R.; Lee, Y.C.; Choi, Y.L. Molecular characterization of polyphosphate kinase (ppk) gene from Serratia marcescens (2003), Biotechnol. Lett., 25, 191-197.
Organisms: Serratia marcescens
Protein: ppk (Q93Q74)
Subunits: x * 70000, calculation from nucleotide sequence
Molecular weight: 70000 Da (x * 70000, calculation from nucleotide sequence)
Cloning: Escherichia coli strain harboring plasmid pSPK5 with ppk gene increases enzyme activity of polyphosphate kinase, resulting in increased accumulation of polyphosphate in Escherichia coli

Zhu, Y.; Huang, W.; Lee, S.S.; Xu, W. Crystal structure of a polyphosphate kinase and its implications for polyphosphate synthesis (2005), EMBO Rep., 6, 681-687.
Organisms: Escherichia coli
Protein: ppk (P0A7B1)
Crystal structure: full-length polyphosphate kinase and its complex with beta-gamma-imidoadenosine 5-phosphate

Ayraud, S.; Janvier, B.; Labigne, A.; Ecobichon, C.; Burucoa, C.; Fauchere, J.L. Polyphosphate kinase: a new colonization factor of Helicobacter pylori (2005), FEMS Microbiol. Lett., 243, 45-50.
Organisms: Helicobacter pylori
Natural substrates and products: ATP + (phosphate)n -> ADP + (phosphate)n+1 (essential role of the enzyme during the initial steps of colonisation of the mouse gastric mucosa. The enzyme may act on the virulence of Helicobacter pylori partly through an energy dependent mechanism)
Names used: PPK

Price-Carter, M.; Fazzio, T.G.; Vallbona, E.I.; Roth, J.R. Polyphosphate kinase protects Salmonella enterica from weak organic acid stress (2005), J. Bacteriol., 187, 3088-3099.
Organisms: Salmonella enterica
Natural substrates and products: ADP + (phosphate)n+1 -> ATP + (phosphate)n (the enzyme protects Salmonella enterica from weak organic acid stress. Polyphosphate may acts as a chemical chaperone that helps refold homoserine transsuccinylase and/or may stimulate proteolysis of toxic denatured protein. The instability of homoserine transsuccinylase may provide a metabolic fuse that blocks growth under conditions that denature proteins. The sensitivity of this fuse is modulated by polyphosphate)

Stumpf, J.D.; Foster, P.L. Polyphosphate kinase regulates error-prone replication by DNA polymerase IV in Escherichia coli (2005), Mol. Microbiol., 57, 751-761.
Organisms: Escherichia coli
Natural substrates and products: ADP + (phosphate)n+1 -> ATP + (phosphate)n (polyphosphate kinase directly or indirectly regulates DNA polymerase activity or fidelity)

Ezawa, T.; Cavagnaro, T.R.; Smith, S.E.; Smith, F.A.; Ohtomo, R. Rapid accumulation of polyphosphate in extraradical hyphae of an arbuscular mycorrhizal fungus as revealed by histochemistry and a polyphosphate kinase/luciferase system (2004), New Phytol., 161, 387-392.
Organisms: Escherichia coli
Application: analysis (specific and sensitive assessment of polyphosphate in mycorrhizal system of Tagetes patula inoculated with Archaeospora leptoticha with a polyphosphate kinase/luciferase system)

Rashid, M.H.; Rumbaugh, K.; Passador, L.; Davies, D.G.; Hamood, A.N.; Iglewski, B.H.; Kornberg, A. Polyphosphate kinase is essential for biofilm development, quorum sensing, and virulence of Pseudomonas aeruginosa (2000), Proc. Natl. Acad. Sci. USA, 97, 9636-9641.
Organisms: Pseudomonas aeruginosa
Substrates and products: ATP + (phosphate)n -> ADP + (phosphate)n+1 (essential for biofilm development, quorum sensing, and virulence of Pseudomonas aeruginosa)

Ishige, K.; Zhang, H.; Kornberg, A. Polyphosphate kinase (PPK2), a potent, polyphosphate-driven generator of GTP (2002), Proc. Natl. Acad. Sci. USA, 99, 16684-16688.
Organisms: Pseudomonas aeruginosa, Pseudomonas aeruginosa PAOM5
Protein: PAOM5 [Pseudomonas aeruginosa, Pseudomonas aeruginosa PAOM5]
Substrates and products: ADP + (phosphate)n+1 -> ATP + (phosphate)n (GDP is preferred over ADP over nucleoside diphosphate acceptors) [Pseudomonas aeruginosa, Pseudomonas aeruginosa PAOM5]; GDP + (phosphate)n+1 -> GTP + (phosphate)n (chains of 30-50 residues are optimal, chains of 15-700 residues can also serve. GDP is preferred over ADP over nucleoside diphosphate acceptors) [Pseudomonas aeruginosa, Pseudomonas aeruginosa PAOM5]
Metals and ions: Mg2+ (5fold higher activation than Mn2+, at optimal concentration of 10 mM) [Pseudomonas aeruginosa]; Mn2+ (Mg2+ shows 5fold higher activation than Mn2+, at optimal concentration of 10 mM) [Pseudomonas aeruginosa]
KM: 0.3 mM for GDP [Pseudomonas aeruginosa]; 0.75 mM for ADP [Pseudomonas aeruginosa]
Subunits: octamer (8 * 41000, in presence of P15, octamer is unstable) [Pseudomonas aeruginosa]; tetramer (4 * 41000) [Pseudomonas aeruginosa]
Molecular weight: 41000 Da (4 * 41000) [Pseudomonas aeruginosa]; 41000 Da (8 * 41000, in presence of P15, octamer is unstable) [Pseudomonas aeruginosa]; 164000 Da (tetramer, gel filtration) [Pseudomonas aeruginosa]; 358000 Da (unstable octamer, gel filtration) [Pseudomonas aeruginosa]
Names used: PPK2 [Pseudomonas aeruginosa]

Lindner, S.N.; Vidaurre, D.; Willbold, S.; Schoberth, S.M.; Wendisch, V.F. NCgl2620 encodes a class II polyphosphate kinase in Corynebacterium glutamicum (2007), Appl. Environ. Microbiol., 73, 5026-5033.
Organisms: Corynebacterium glutamicum, Corynebacterium glutamicum MH20-22B
Protein: MH20-22B; wild-type strain ATCC 13032 is auxotrophic for biotin, genes NCgl0880 and NCgl2620 encoding class II isozymes PPK2A and PPK2B, no class I polyphosphate kinase, PPK1, encoded by ppk1, in this bacterium [Corynebacterium glutamicum]; MH20-22B [Corynebacterium glutamicum MH20-22B]
Natural substrates and products: ATP + (phosphate)n <=> ADP + (phosphate)n+1 (PPK2B forms polyphopshate with an average chain length of about 125) [Corynebacterium glutamicum, Corynebacterium glutamicum MH20-22B]; accumulation of high levels of cytosolic phosphorus in the form of polyphosphate involving classII polyphosphate kinase isozymes, granular poly P, i.e. volutin, can make up to 37% of the internal cell volume, overview [Corynebacterium glutamicum, Corynebacterium glutamicum MH20-22B]
Substrates and products: ATP + (phosphate)n <=> ADP + (phosphate)n+1 [Corynebacterium glutamicum, Corynebacterium glutamicum MH20-22B]; ATP + (phosphate)n <=> ADP + (phosphate)n+1 (PPK2B forms polyphopshate with an average chain length of about 125 and prefers the polyphosphate synthesis reaction direction; product: polyphosphate product chain length determination by NMR spectroscopy) [Corynebacterium glutamicum, Corynebacterium glutamicum MH20-22B]; ATP + ATP <=> ADP + (phosphate)n+1 (polyP not required as primer) [Corynebacterium glutamicum]; GTP + (phosphate)n <=> GDP + (phosphate)n+1 [Corynebacterium glutamicum]; GTP + (phosphate)n <=> GDP + (phosphate)n+1 (lower activity compared to ATP) [Corynebacterium glutamicum]; ITP + (phosphate)n <=> IDP + (phosphate)n+1 [Corynebacterium glutamicum]; ITP + (phosphate)n <=> IDP + (phosphate)n+1 (lower activity compared to ATP) [Corynebacterium glutamicum]; PKK2B also shows NDP kinase activity [Corynebacterium glutamicum, Corynebacterium glutamicum MH20-22B]
Cofactors: ATP [Corynebacterium glutamicum]
Metals and ions: Mg2+ (optimal at 10 mM) [Corynebacterium glutamicum]; Mg2+ (optimal at 10 mM, activates) [Corynebacterium glutamicum]; Mn2+ (optimal at 10 mM) [Corynebacterium glutamicum]; Mn2+ (optimal at 10 mM, activates highly) [Corynebacterium glutamicum]
Activators (+): (NH4)2SO4 (optimal at 80 mM) [Corynebacterium glutamicum]
Inhibitors (-): AMP [Corynebacterium glutamicum]; GMP [Corynebacterium glutamicum]; IMP [Corynebacterium glutamicum]; no inhibition by UMP and CMP [Corynebacterium glutamicum]
Ki: 3.9 mM for GMP [Corynebacterium glutamicum]; 3.9 mM for GMP (pH 7.2, 30°C, recombinant wild-type enzyme) [Corynebacterium glutamicum]; 6.6 mM for IMP [Corynebacterium glutamicum]; 6.6 mM for IMP (pH 7.2, 30°C, recombinant wild-type enzyme) [Corynebacterium glutamicum]; 7.9 mM for AMP (no inhibition by CMP and UMP) [Corynebacterium glutamicum]; 7.9 mM for AMP (pH 7.2, 30°C, recombinant wild-type enzyme) [Corynebacterium glutamicum]
KM: 0.14 mM for GTP [Corynebacterium glutamicum]; 0.14 mM for GTP (pH 7.2, 30°C, recombinant wild-type enzyme) [Corynebacterium glutamicum]; 0.17 mM for ATP [Corynebacterium glutamicum]; 0.17 mM for ATP (pH 7.2, 30°C, recombinant wild-type enzyme) [Corynebacterium glutamicum]; 1 mM for ITP [Corynebacterium glutamicum]; 1 mM for ITP (pH 7.2, 30°C, recombinant wild-type enzyme) [Corynebacterium glutamicum]; 15 mM for (Phosphate)n [Corynebacterium glutamicum]; 15 mM for Polyphosphate (pH 7.2, 30°C, recombinant wild-type enzyme) [Corynebacterium glutamicum]
kcat: 34 s-1 for GTP (pH 7.2, 30°C, recombinant wild-type enzyme) [Corynebacterium glutamicum]; 43 s-1 for ITP (pH 7.2, 30°C, recombinant wild-type enzyme) [Corynebacterium glutamicum]; 74 s-1 for ATP (pH 7.2, 30°C, recombinant wild-type enzyme) [Corynebacterium glutamicum]; 77 s-1 for Polyphosphate (pH 7.2, 30°C, recombinant wild-type enzyme) [Corynebacterium glutamicum]
Specific activity: 14 µmol/min/mg (purified recombinant wild-type enzyme, polyphosphate synthesis with GTP) [Corynebacterium glutamicum]; 18 µmol/min/mg (purified recombinant wild-type enzyme, polyphosphate synthesis with ITP) [Corynebacterium glutamicum]; 31 µmol/min/mg (purified recombinant wild-type enzyme, polyphosphate synthesis with ATP) [Corynebacterium glutamicum]; 32 µmol/min/mg (purified recombinant wild-type enzyme, polyphosphate dephosphorylation) [Corynebacterium glutamicum]
Localisation: cytosol [Corynebacterium glutamicum]
Variants: ppk2A and ppk2b knockout organisms, ppk2b has PPK activity [Corynebacterium glutamicum]; deletion of ppk2B decreases PPK activity and cellular polyphosphate content, while overexpression of ppk2B increases both PPK activity and cellular polyphosphate content. Neither deletion nor overexpression of ppk2A changes specific activity of PPK or cellular polyphosphate content significantly. The ppk2B deletion mutant, which accumulated very little polyphopshate and grows like the wild-type under phosphate-sufficient conditions, shows a growth defect under phosphate-limiting conditions, phenotype, overview [Corynebacterium glutamicum]
Subunits: homotetramer (4 x 39000, SDS PAGE) [Corynebacterium glutamicum]; tetramer (PPK2B is active as a homotetramer) [Corynebacterium glutamicum]
Molecular weight: 151400 Da (gel filtration) [Corynebacterium glutamicum]
pH optimum: 7.2 (narrow optimum) [Corynebacterium glutamicum]; 7.2 (in 50mM TEA) [Corynebacterium glutamicum]
Temperature optimum: 30 °C (assay at) [Corynebacterium glutamicum]
Thermal stability: 20 °C (preincubation results in a loss of 50% of the activity) [Corynebacterium glutamicum]; 20-25 °C (30 min, purified recombinant wild-type PKK2B, 50% remaining activity) [Corynebacterium glutamicum]; 25 °C (preincubation results in a loss of 50% of the activity) [Corynebacterium glutamicum]; 45 °C (preincubation results in a loss of 50% of the activity with substrate) [Corynebacterium glutamicum]; 45 °C (preincubation results in an almost complete loss the activity without substrate) [Corynebacterium glutamicum]; 45 °C (30 min, purified recombinant wild-type PKK2B, almost no remaining activity in absence of polyphosphate, but about 50% remaining activity in presence of 40 mM polyphosphate) [Corynebacterium glutamicum]
Cloning: genes NCgl0880 and NCgl2620 or pkk2A and pkk2B, expression of wild-type and mutant PKK2B isozymes in Escherichia coli strain Bl21(DE3), subcloning in Escherichia coli strain DH5alpha [Corynebacterium glutamicum]; overexpression in Escherichia coli [Corynebacterium glutamicum]
Purification: of the overexpessed protein [Corynebacterium glutamicum]
Names used: ATP:polyphosphate phosphotransferase [Corynebacterium glutamicum]; class II polyphosphate kinase [Corynebacterium glutamicum]; kinase, polyphosphate (phosphorylating) [Corynebacterium glutamicum]; polyphosphate kinase [Corynebacterium glutamicum]; PPK [Corynebacterium glutamicum]; PPK2 [Corynebacterium glutamicum]; PPK2B [Corynebacterium glutamicum]

Nagata, T.; Ishikawa, C.; Kiyono, M.; Pan-Hou, H. Accumulation of mercury in transgenic tobacco expressing bacterial polyphosphate (2006), Biol. Pharm. Bull., 29, 2350-2353.
Organisms: Nicotiana tabacum
Protein: T3 progeny of ppk-transgenic tabacum, engineered to express bacterial PPK1
Substrates and products: ATP + (phosphate)n -> ADP + (phosphate)n+1
Application: enviromental protection, overexpression of polyP induces resistance to mercury, poly P in leaves mediates an accumulation of mercury from mercury-contaminated soil, phytoremediation of mercury pollution
Names used: ATP:polyphosphate phosphotransferase; kinase, polyphosphate (phosphorylating); polyphosphate kinase; PPK1

Candon, H.L.; Allan, B.J.; Fraley, C.D.; Gaynor, E.C. Polyphosphate kinase 1 (PPK1) is a pathogenesis determinant in Campylobacter jejuni (2007), J. Bacteriol., 189, 8099-8108.
Organisms: Campylobacter jejuni, Campylobacter jejuni 81-176
Protein: ppk (A1W0X7) (ppk (A1W0X7): highly invasive strain 81-176) [Campylobacter jejuni]; ppk (A1W0X7) [Campylobacter jejuni 81-176]
Natural substrates and products: ATP + (phosphate)n <=> ADP + (phosphate)n+1 (polyphosphate utilization and accumulation contribute significantly to Campylobacter jejuni pathogenesis and affect its ability to adapt to specific stresses and stringencies) [Campylobacter jejuni, Campylobacter jejuni 81-176]
Substrates and products: ATP + (phosphate)n <=> ADP + (phosphate)n+1 [Campylobacter jejuni, Campylobacter jejuni 81-176]
Cofactors: ATP [Campylobacter jejuni]
Metals and ions: Mg2+ [Campylobacter jejuni]
Source tissue: wild-type enzyme activity increases significantly as the bacteria transition from log to stationary phase [Campylobacter jejuni]
Variants: 50% of the wild type gene are deleted, mutants reveal lower level of phosphorylated products and higher suceptibility to environmental stress [Campylobacter jejuni]; generation of a targeted ppk1 deletion mutant in Campylobacter jejuni strain 81-176, which exhibits low levels of polyphosphate at all growth stages in contrast to the wild-type enzyme. The DELTAppk1 mutant is defective for survival during osmotic shock and low-nutrient stress, phenotype, overview [Campylobacter jejuni]
Names used: ATP:polyphosphate phosphotransferase [Campylobacter jejuni]; kinase, polyphosphate (phosphorylating) [Campylobacter jejuni]; polyphosphate kinase [Campylobacter jejuni]; polyphosphate kinase 1 [Campylobacter jejuni]; PPK [Campylobacter jejuni]; PPK1 [Campylobacter jejuni]

Sureka, K.; Dey, S.; Datta, P.; Singh, A.K.; Dasgupta, A.; Rodrigue, S.; Basu, J.; Kundu, M. Polyphosphate kinase is involved in stress-induced mprAB-sigE-rel signalling in mycobacteria (2007), Mol. Microbiol., 65, 261-276.
Organisms: Mycobacterium tuberculosis, Mycobacterium tuberculosis H37Rv, Mycolicibacterium smegmatis, Mycolicibacterium smegmatis mc(2)155 / ATCC 700084, Mycolicibacterium smegmatis mc(2)155
Protein: ppk (P9WHV9) (gene ppk) [Mycobacterium tuberculosis, Mycobacterium tuberculosis H37Rv]; gene ppk1 [Mycolicibacterium smegmatis, Mycolicibacterium smegmatis mc(2)155 / ATCC 700084]
Natural substrates and products: ATP + (phosphate)n <=> ADP + (phosphate)n+1 [Mycolicibacterium smegmatis, Mycobacterium tuberculosis, Mycolicibacterium smegmatis mc(2)155 / ATCC 700084, Mycobacterium tuberculosis H37Rv, Mycolicibacterium smegmatis mc(2)155]; polyphosphate kinase is involved in stress-induced mprAB-sigE-rel signalling in mycobacteria, mprAB-sigE-rel signalling cascade, overview. PPK1 is required for the stringent response, under conditions of stress polyP acts as a preferred donor for MprB-mediated phosphorylation of MprA facilitating transcription of the sigE gene thereby leading finally to the enhancement of the transcription of rel in Mycobacterium smegmatis, overview [Mycolicibacterium smegmatis, Mycolicibacterium smegmatis mc(2)155 / ATCC 700084, Mycolicibacterium smegmatis mc(2)155]; polyphosphate kinase is involved in stress-induced mprAB-sigE-rel signalling in mycobacteria, PPK1 is required for the stringent response, under conditions of stress polyP acts as a preferred donor for MprB-mediated phosphorylation of MprA facilitating transcription of the sigE gene thereby leading finally to the enhancement of the transcription of rel in Mycobacterium tuberculosis, overview [Mycobacterium tuberculosis, Mycobacterium tuberculosis H37Rv]
Cofactors: ATP [Mycolicibacterium smegmatis, Mycobacterium tuberculosis]
Metals and ions: Mg2+ [Mycolicibacterium smegmatis, Mycobacterium tuberculosis]
Specific activity: relative activity of mutant enzymes compared to the wild-type in both reaction directions, overview [Mycolicibacterium smegmatis]; 0.7 µmol/min/mg (synthesis of ATP, reversed reaction) [Mycolicibacterium smegmatis]; 4.2 µmol/min/mg (of the recombinant protein) [Mycolicibacterium smegmatis]
Localisation: membrane [Mycolicibacterium smegmatis]
Variants: D395A (site-directed mutagenesis, slightly reduced forward and reverse reaction activities compared to the wild-type enzyme) [Mycolicibacterium smegmatis]; F176A (site-directed mutagenesis, highly reduced forward and reverse reaction activities compared to the wild-type enzyme) [Mycolicibacterium smegmatis]; F176Y (site-directed mutagenesis, slightly reduced forward and reverse reaction activities compared to the wild-type enzyme) [Mycolicibacterium smegmatis]; G347A (site-directed mutagenesis, slightly reduced forward and reverse reaction activities compared to the wild-type enzyme) [Mycolicibacterium smegmatis]; H491A (site-directed mutagenesis, reduced forward and reverse reaction activities compared to the wild-type enzyme) [Mycolicibacterium smegmatis]; H491A/H510A (site-directed mutagenesis, highly reduced forward and reverse reaction activities compared to the wild-type enzyme) [Mycolicibacterium smegmatis]; H510A (site-directed mutagenesis, reduced forward and reverse reaction activities compared to the wild-type enzyme) [Mycolicibacterium smegmatis]; L234A (site-directed mutagenesis, slightly reduced forward and reverse reaction activities compared to the wild-type enzyme) [Mycolicibacterium smegmatis]; PPK knockout organism is susceptible to oxidative stress [Mycolicibacterium smegmatis]; downregulation of ppk1 leads to impaired survival of Mycobacterium tuberculosis in macrophages, the stringent response regulator ppGpp is impaired in the ppk1 knockout mutant and is restored after complementation with ppk1 of Mycobacterium tuberculosis, overview [Mycobacterium tuberculosis]; effect of oxidative and surface stress as well as anaerobiosis on the survival of a ppk1 knockout mutant PPK-KO, overview. Effect of inactivation of ppk1 on the transcription of mprA, mprB, sigE and rel, overview [Mycolicibacterium smegmatis]; P225A (site-directed mutagenesis, slightly reduced forward and reverse reaction activities compared to the wild-type enzyme) [Mycolicibacterium smegmatis]; R230A (site-directed mutagenesis, highly reduced forward and reverse reaction activities compared to the wild-type enzyme) [Mycolicibacterium smegmatis]; R230K (site-directed mutagenesis, slightly reduced forward and reverse reaction activities compared to the wild-type enzyme) [Mycolicibacterium smegmatis]; R309A (site-directed mutagenesis, reduced forward and reverse reaction activities compared to the wild-type enzyme) [Mycolicibacterium smegmatis]
Subunits: dimer [Mycolicibacterium smegmatis]
Molecular weight: 81000 Da (Western blot) [Mycolicibacterium smegmatis]
Cloning: gene ppk1, expression of wild-type and mutant enzymes [Mycolicibacterium smegmatis, Mycobacterium tuberculosis]; overexpression in Escherichia coli [Mycolicibacterium smegmatis]
Purification: of the recombinant His x6-tagged protein [Mycolicibacterium smegmatis]
Application: medicine (PPK1 is necessary for survival under anaerobic conditions or oxidative stress) [Mycolicibacterium smegmatis]
Names used: ATP:polyphosphate phosphotransferase [Mycolicibacterium smegmatis]; kinase, polyphosphate (phosphorylating) [Mycolicibacterium smegmatis]; polyphosphate kinase [Mycolicibacterium smegmatis]; polyphosphate kinase 1 [Mycolicibacterium smegmatis, Mycobacterium tuberculosis]; PPK1 [Mycolicibacterium smegmatis, Mycobacterium tuberculosis]

Fraley, C.D.; Rashid, M.H.; Lee, S.S.; Gottschalk, R.; Harrison, J.; Wood, P.J.; Brown, M.R.; Kornberg, A. A polyphosphate kinase 1 (ppk1) mutant of Pseudomonas aeruginosa exhibits multiple ultrastructural and functional defects (2007), Proc. Natl. Acad. Sci. USA, 104, 3526-3531.
Organisms: Pseudomonas aeruginosa
Protein: ppk (Q9S646) (gene ppk1)
Substrates and products: ATP + (phosphate)n <=> ADP + (phosphate)n+1
Variants: ppk1 knockout organism, PAOM5, reveals profound deficiencies in cellular functions; the ppk1 knockout mutant of Pseudomonas aeruginosa strain PAO1 exhibits multiple ultrastructural and functional defects, e.g. defects in motility, quorum sensing, biofilm formation, and virulence. It shows striking compaction of the nucleoid, distortion of the cell envelope, lack of planktonic motility and exopolymer production, and susceptibility to the beta-lactam antibiotic carbenicillin as well as desiccation, mutant cells fail to produce exopolymer, phenotype, overview
Names used: ATP:polyphosphate phosphotransferase; kinase, polyphosphate (phosphorylating); polyphosphate kinase; polyphosphate kinase 1; PPK; PPK1

Parks, Q.M.; Hobden, J.A. Polyphosphate kinase 1 and the ocular virulence of Pseudomonas aeruginosa (2005), Invest. Ophthalmol. Vis. Sci., 46, 248-251.
Organisms: Pseudomonas aeruginosa
Protein: cultured in mouse eyes
Natural substrates and products: ATP + (phosphate)n -> ADP + (phosphate)n+1 (PPK1 is essential for a successful ocular infection by the organism)
Substrates and products: ATP + (phosphate)n -> ADP + (phosphate)n+1
Cofactors: ATP
Variants: the PPK1-deficient strain PAOM5, an isogenic mutant of strain PAO1, is significantly less virulent than either wild-type strain PAO1 or the complemented mutant, the loss of ocular virulence is probably due to the dysregulation of multiple genes, including those responsible for stress response, the PPK1-deficient mutant produces significantly less pyocyanin, phenotype, overview
Cloning: complementation of the PPK1-deficient mutant strain PAOM5 by the wild-type PPK1
Names used: polyphosphate kinase 1; PPK1

Iwamoto, S.; Motomura, K.; Shinoda, Y.; Urata, M.; Kato, J.; Takiguchi, N.; Ohtake, H.; Hirota, R.; Kuroda, A. Use of an Escherichia coli recombinant producing thermostable polyphosphate kinase as an ATP regenerator to produce fructose 1,6-diphosphate (2007), Appl. Environ. Microbiol., 73, 5676-5678.
Organisms: Thermus thermophilus, Thermus thermophilus HB27 / ATCC BAA-163 / DSM 7039
Protein: TT_C0637 (Q72JY1) [Thermus thermophilus, Thermus thermophilus HB27 / ATCC BAA-163 / DSM 7039]
Natural substrates and products: ATP + (phosphate)n <=> ADP + (phosphate)n+1 [Thermus thermophilus, Thermus thermophilus HB27 / ATCC BAA-163 / DSM 7039]
Cofactors: ATP [Thermus thermophilus]
Metals and ions: Mg2+ [Thermus thermophilus]
pH optimum: 7.2 (assay at) [Thermus thermophilus]
Temperature optimum: 70 °C (assay at) [Thermus thermophilus]
Thermal stability: 70 °C (recombinant enzyme in Escherichia coli cells, 10 min, then mixed with 50 mM MOPS, pH 6.0, containing 0.08 mM ADP, 40 mM (NH4)2SO4, 4 mM MgCl2, and 5 mM polyP65, the activity is detected in the precipitate. After one week, 60% of the activity is still remaining) [Thermus thermophilus]
Cloning: expression in Escherichia coli [Thermus thermophilus]
Application: synthesis (the enzyme is useful for ATP production from polyphosphate) [Thermus thermophilus]
Names used: polyP kinase [Thermus thermophilus]; PPK [Thermus thermophilus]

He, S.; Gall, D.L.; McMahon, K.D. "Candidatus Accumulibacter" population structure in enhanced biological phosphorus removal sludges as revealed by polyphosphate kinase genes (2007), Appl. Environ. Microbiol., 73, 5865-5874.
Organisms: uncultured bacterium
Protein: A0MH70, A7XVX1, A7XVX6, A7XVX7, A7XVY1, A7XVY3, A7XVY6, A7XVY9, A7XVZ2, A7XVZ5, A7XVZ7, A7XVZ9, A7XW05, A7XW08, A7XW11, A7XW13, A7XW15, A7XW17, A7XW18, A7XW22, A7XW24, A7XW27, A7XW29, A7XW30, A7XW33, A7XW35, A7XW38, A7XW41, A7XW42, A7XW45, A7XW47, A7XW48, A7XW52, A7XW54, A7XW56, A7XW57, A7XW59 (A0MH70: fragment; uncultured bacterium named Candidatus Accumulibacter Phosphatis, genes ppk1 and ppk2, encoding two isozymes PPK1 and PPK2; A7XVX1: fragment; uncultured bacterium named Candidatus Accumulibacter Phosphatis, genes ppk1 and ppk2, encoding two isozymes PPK1 and PPK2; A7XVX6: fragment; uncultured bacterium named Candidatus Accumulibacter Phosphatis, genes ppk1 and ppk2, encoding two isozymes PPK1 and PPK2; A7XVX7: fragment; uncultured bacterium named Candidatus Accumulibacter Phosphatis, genes ppk1 and ppk2, encoding two isozymes PPK1 and PPK2; A7XVY1: fragment; uncultured bacterium named Candidatus Accumulibacter Phosphatis, genes ppk1 and ppk2, encoding two isozymes PPK1 and PPK2; A7XVY3: fragment; uncultured bacterium named Candidatus Accumulibacter Phosphatis, genes ppk1 and ppk2, encoding two isozymes PPK1 and PPK2; A7XVY6: fragment; uncultured bacterium named Candidatus Accumulibacter Phosphatis, genes ppk1 and ppk2, encoding two isozymes PPK1 and PPK2; A7XVY9: fragment; uncultured bacterium named Candidatus Accumulibacter Phosphatis, genes ppk1 and ppk2, encoding two isozymes PPK1 and PPK2; A7XVZ2: fragment; uncultured bacterium named Candidatus Accumulibacter Phosphatis, genes ppk1 and ppk2, encoding two isozymes PPK1 and PPK2; A7XVZ5: fragment; uncultured bacterium named Candidatus Accumulibacter Phosphatis, genes ppk1 and ppk2, encoding two isozymes PPK1 and PPK2; A7XVZ7: fragment; uncultured bacterium named Candidatus Accumulibacter Phosphatis, genes ppk1 and ppk2, encoding two isozymes PPK1 and PPK2; A7XVZ9: fragment; uncultured bacterium named Candidatus Accumulibacter Phosphatis, genes ppk1 and ppk2, encoding two isozymes PPK1 and PPK2; A7XW05: fragment; uncultured bacterium named Candidatus Accumulibacter Phosphatis, genes ppk1 and ppk2, encoding two isozymes PPK1 and PPK2; A7XW08: fragment; uncultured bacterium named Candidatus Accumulibacter Phosphatis, genes ppk1 and ppk2, encoding two isozymes PPK1 and PPK2; A7XW11: fragment; uncultured bacterium named Candidatus Accumulibacter Phosphatis, genes ppk1 and ppk2, encoding two isozymes PPK1 and PPK2; A7XW13: fragment; uncultured bacterium named Candidatus Accumulibacter Phosphatis, genes ppk1 and ppk2, encoding two isozymes PPK1 and PPK2; A7XW15: fragment; uncultured bacterium named Candidatus Accumulibacter Phosphatis, genes ppk1 and ppk2, encoding two isozymes PPK1 and PPK2; A7XW17: fragment; uncultured bacterium named Candidatus Accumulibacter Phosphatis, genes ppk1 and ppk2, encoding two isozymes PPK1 and PPK2; A7XW18: fragment; uncultured bacterium named Candidatus Accumulibacter Phosphatis, genes ppk1 and ppk2, encoding two isozymes PPK1 and PPK2; A7XW22: fragment; uncultured bacterium named Candidatus Accumulibacter Phosphatis, genes ppk1 and ppk2, encoding two isozymes PPK1 and PPK2; A7XW24: fragment; uncultured bacterium named Candidatus Accumulibacter Phosphatis, genes ppk1 and ppk2, encoding two isozymes PPK1 and PPK2; A7XW27: fragment; uncultured bacterium named Candidatus Accumulibacter Phosphatis, genes ppk1 and ppk2, encoding two isozymes PPK1 and PPK2; A7XW29: fragment; uncultured bacterium named Candidatus Accumulibacter Phosphatis, genes ppk1 and ppk2, encoding two isozymes PPK1 and PPK2; A7XW30: fragment; uncultured bacterium named Candidatus Accumulibacter Phosphatis, genes ppk1 and ppk2, encoding two isozymes PPK1 and PPK2; A7XW33: fragment; uncultured bacterium named Candidatus Accumulibacter Phosphatis, genes ppk1 and ppk2, encoding two isozymes PPK1 and PPK2; A7XW35: fragment; uncultured bacterium named Candidatus Accumulibacter Phosphatis, genes ppk1 and ppk2, encoding two isozymes PPK1 and PPK2; A7XW38: fragment; uncultured bacterium named Candidatus Accumulibacter Phosphatis, genes ppk1 and ppk2, encoding two isozymes PPK1 and PPK2; A7XW41: fragment; uncultured bacterium named Candidatus Accumulibacter Phosphatis, genes ppk1 and ppk2, encoding two isozymes PPK1 and PPK2; A7XW42: fragment; uncultured bacterium named Candidatus Accumulibacter Phosphatis, genes ppk1 and ppk2, encoding two isozymes PPK1 and PPK2; A7XW45: fragment; uncultured bacterium named Candidatus Accumulibacter Phosphatis, genes ppk1 and ppk2, encoding two isozymes PPK1 and PPK2; A7XW47: fragment; uncultured bacterium named Candidatus Accumulibacter Phosphatis, genes ppk1 and ppk2, encoding two isozymes PPK1 and PPK2; A7XW48: fragment; uncultured bacterium named Candidatus Accumulibacter Phosphatis, genes ppk1 and ppk2, encoding two isozymes PPK1 and PPK2; A7XW52: fragment; uncultured bacterium named Candidatus Accumulibacter Phosphatis, genes ppk1 and ppk2, encoding two isozymes PPK1 and PPK2; A7XW54: fragment; uncultured bacterium named Candidatus Accumulibacter Phosphatis, genes ppk1 and ppk2, encoding two isozymes PPK1 and PPK2; A7XW56: fragment; uncultured bacterium named Candidatus Accumulibacter Phosphatis, genes ppk1 and ppk2, encoding two isozymes PPK1 and PPK2; A7XW57: fragment; uncultured bacterium named Candidatus Accumulibacter Phosphatis, genes ppk1 and ppk2, encoding two isozymes PPK1 and PPK2; A7XW59: fragment; uncultured bacterium named Candidatus Accumulibacter Phosphatis, genes ppk1 and ppk2, encoding two isozymes PPK1 and PPK2)
Source tissue: the relative distributions of Candidatus Accumulibacter clades vary among different enhanced biological phosphorus removal systems and also temporally within a system
Cloning: gene ppk1, DNA and amino acid sequence determination and analysis, from at least five clades of Candidatus Accumulibacter, phylogenetic analysis
Application: molecular biology (power of ppk1 as a genetic marker for detection of all currently defined Candidatus Accumulibacter clades)
Names used: poly(P) kinase 1; poly(P) kinase 2; polyphosphate kinase 1; PPK1; PPK2

McMahon, K.D.; Yilmaz, S.; He, S.; Gall, D.L.; Jenkins, D.; Keasling, J.D. Polyphosphate kinase genes from full-scale activated sludge plants (2007), Appl. Microbiol. Biotechnol., 77, 167-173.
Organisms: uncultured bacterium
Protein: Q8KT79 (PPK1; uncultured bacterium named Candidatus Accumulibacter Phosphatis,gene ppk1)
Cloning: gene ppk1, DNA and amino acid sequence determination and analysis, expression analysis in several different sludges, phylogenetic analysis
Application: analysis (usage of polyphosphate kinase gene ppk1 as a high-resolution genetic marker to study population structure in activated sludge of Candidatus Accumulibacter phosphatis)
Names used: PPK1

Ki, S.; Sugihara, F.; Kasahara, K.; Tochio, H.; Shirakawa, M.; Kokubo, T. Magnetic resonance-based visualization of gene expression in mammalian cells using a bacterial polyphosphate kinase reporter gene (2007), Biotechniques, 42, 209-215.
Organisms: Escherichia coli K-12
Protein: ppk (P0A7B1) (gene ppk)
Cloning: gene ppk, quantitative expression analysis in wild-type and transfected recombinant cells, overview, expression in HEK-293 and HEK-293T cells, HeLa cells, Cos-7 cells
Application: analysis (usage of the gene ppk as reporter gene used in monitoring of gene expression in mammalian cells, method development involving 31P-magnetic resonance spectrocopy or 31P-resonance imaging, overview)
Names used: PPK

Kim, H.J.; Yang, K.Y.; Cho, B.H.; Kim, K.Y.; Lee, M.C.; Kim, Y.H.; Anderson, A.J.; Kim, Y.C. Transcript accumulation from the rpoS gene encoding a stationary-phase sigma factor in Pseudomonas chlororaphis strain O6 is regulated by the polyphosphate kinase gene (2007), Curr. Microbiol., 54, 219-223.
Organisms: Pseudomonas chlororaphis
Protein: ppk (Q209Q9) (a root colonizing bacterium, strain O6, gene ppk)
Natural substrates and products: gene ppk regulates the transcription accumulation of the stationary-phase sigma factor RpoS encoded by the rpoS gene, overview
Variants: genes ppk and ppx are adjacent to each other in the genome, a ppk-deficient mutant is more sensitive to oxidative stress than the wild-type and the ppx mutant, and shows reduced growth, phenotypes, overview
Cloning: gene ppk, expression analysis
Names used: PPK